iAB_RBC_283: Galactose metabolism
Organism: Homo sapiens
6 reactions and 6 genes.

reaction | equation | compartment | EC | gene rule | PMID
Galactokinase | ATP + D-Galactose → ADP + Alpha-D-Galactose 1-phosphate + H+ | cytosol | 2.7.1.6 | GALK1 | -
Galactose 1 phosphate uridylyltransferase | Alpha-D-Galactose 1-phosphate + H+ + UTP ⇌ Diphosphate + UDPgalactose | cytosol | 2.7.7.10, 2.7.7.64 | GALT or GALT or GALT | -
UDPglucose 4-epimerase | UDPglucose ⇌ UDPgalactose | cytosol | 5.1.3.2 | GALE or GALE | -
UDPglucose--hexose-1-phosphate uridylyltransferase | Alpha-D-Galactose 1-phosphate + UDPglucose ⇌ D-Glucose 1-phosphate + UDPgalactose | cytosol | 2.7.7.12 | GALT or GALT or GALT | -
UTP-glucose-1-phosphate uridylyltransferase (irreversible) | D-Glucose 1-phosphate + H+ + UTP ⇌ Diphosphate + UDPglucose | cytosol | 2.7.7.9, 2.7.7.64 | UGP2 or UGP2 | -
D-Galactose:NADP+ 1-oxidoreductase | D-Galactose + H+ + NADPH ⇌ Galactitol + NADP+ | cytosol | 1.1.1.21 | AKR1A1 or AKR1A1 or AKR1B1 | -